Level of organisation: Tissue
Component: process chronic inflammatory response (GO:0002544), action increased
Component: process regulation of chronic inflammatory response (GO:0002676), action increased
Component: process interleukin-6 production (GO:0032635), object interleukin-6 (PR:000001393), action increased
Component: process interleukin-1 beta production (GO:0032611), object interleukin-1 beta (PR:000001136), action increased
Component: process tumor necrosis factor secretion (GO:1990774), object tumor necrosis factor alpha (PR:000000134), action increased
Component: process Increased inflammatory response (HP:0012649), action increased
Component: process Increased serum ferritin (HP:0003281), object Ferritin (CHEBI:82594), action increased
Component: process lactate dehydrogenase activity (GO:0004457), action increased
Component: process Elevated C-reactive protein level (HP:0011227), object C-reactive protein (PR:000005897), action increased
Component: process Lymphopenia (HP:0001888), object lymphocyte (CL:0000542), action decreased
Upstream events: Bradykinin system, hyperactivated; Increased, recruitment of inflammatory cells; NLRP3 inflammasome activity, increased
Taxa (evidence): humans (high), mouse (moderate)
Sex: Mixed

Name: Hyperinflammation
Key event 1868, AOP-Wiki

Part of:
- Dysregulated prolonged Toll Like Receptor 9 (TLR9) activation leading to Multi Organ Failure involving Acute Respiratory Distress Syndrome (ARDS) (AOP 377, as key event)
- Decreased fibrinolysis and activated bradykinin system leading to hyperinflammation (AOP 392, as adverse outcome)
- SARS-CoV-2 infection leading to hyperinflammation (AOP 406, as adverse outcome)
- Binding of SARS-CoV-2 to ACE2 leads to hyperinflammation (via cell death) (AOP 468, as adverse outcome)

How it works:
Hyperinflammation can be defined as an uncontrolled and self-perpetuating inflammatory process that results in tissue damage. The state of hyperinflammation is also observed in cytokine storm syndrome, cytokine release syndrome, haemophagocytic lymphohistiocytosis, macrophage activation syndrome and in conditions of sepsis; however, it is not a frequent observation. For example, in COVID-19 infection, hyperinflammation plays a critical role in driving the disease severity. Although high viral titre initiates the cascade, the disease severity itself is dependent on the severity of the inflammatory state.
Clinically, the hallmarks of hyperinflammation state include excessive serum levels of pro-inflammatory mediator C-reactive protein (CRP), reduced or absence of lymphocytes (lymphopenia), high levels of ferritin and D-dimer, and increased lactate dehydrogenase. Higher neutrophil to lymphocyte ratio is another clinical marker. Some research studies have also associated high serum levels of IL6 protein and accumulation of neutrophils to be causal and indicative of hyperinflammation. Other molecular markers associated with hyperinflammation include IL1ꞵ and TNFɑ and have together with IL6 and a multitude of other cytokines, chemokines and other proinflammatory factors been identified as potential therapeutic targets (Desvaux et al. 2021). While the total serum levels of these markers is important, more critically, how fast the levels increase in serum is taken into consideration in judging the severity (Bergamaschi et al. 2021). The number of studies that have reported on the various markers of hyperinflammation is listed in Table-1.
Although the initiation and promotion of inflammation involves several cell types including epithelial cells, alveolar macrophages, type I and II pneumocytes and dendritic cells, the cell types that play role on inducing hyperinflammatory state may include macrophages, dendritic cells and neutrophils. Lack of neutrophil plays an important role in slowing the viral clearance and thus perpetuating the condition. Hyperferritinaemia is associated with high macrophage activation.
Weight of evidence
KE Hyperinflammation
| References | Markers | Comments
| | Research | Clinical | Clinical | Clinical | Clinical | Research |
| | IL6, TNFa | CRP | Lymphopenia | Ferritin | Lactate dehydrogenase | Impaired IFN 1 type response |
Human | Lazear H.M et al., Immunity. 2019;50:907–923. | Increased protein levels, NFkB pathway activation | | | | | Reduced IFN stimulated genes |
Human | Zhang B, Zhou X, Qiu Y, et al. Clinical characteristics of 82 death cases with COVID‐19. medRxiv. 2020. | Increased | Increased | Present, also thrombocytopenia | IncreasedIncreased D-dimer | Increased | |
Human | J Clin. Invest. 2020;130(5):2620-2629. https://doi.org/10.1172/JCI137244 | Increased | Increased | Present | Increased D-dimer | Increased | |
Human | Hadjadj et al., Science doi: 10.1126/science.abc6027 | Increasedprotein | | | | | Impaired |
Human | Del Valle DM et al., Medrxiv : the Preprint Server for Health Sciences. 2020 May. | Increased protein | | | | | Impaired |
Human | Chen G ei al., J Clin Invest. 2020;130(5):2620-2629 | Increased IL-6 | | Present | Increased ferritin and D-dimer | Increased | Marginal reduction |
Human | Cheng L et al., Journal of Clinical Laboratory Analysis Volume34, Issue10 October 2020 e23618 https://doi.org/10.1002/jcla.23618 | IL-6 increased | | | Increased ferritin levels | | | Review – meta analysis of 52 studies that have data for ferritin levels. Showing severity can be predicted by ferritin levels. Connections with inflammation state.
Human | Manson JJ et al., The Lancet Rheumatology Volume 2, Issue 10, October 2020, Pages e594-e602 | | Increased | | Increased Ferritin levels | | | Logitudinal cohort study showing association of hyperinflammation with prognosis. Only CRP and Ferritin levels considered.
Human | Caricchio R, et al., Ann Rheum Dis doi:10.1136/ annrheumdis-2020-218323 | Increased | Increased | | | Increased | | Recommended criteria for assessing hyperinflammation
Human | Mojtabavi, H., et al., Eur Cytokine Netw 31, 44–49 (2020). https://doi.org/10.1684/ecn.2020.0448 | Increased | | | | | | Review- meta-analysis of available data. 11 studies included.
Human | Henry B et al., Acta Biomed. 2020;91(3):e2020008. doi:10.23750/abm.v91i3.10217 | | | Lymphopenia and neutrophilia | | | | Meta-analysis study – 22 studies included. Correlation between lymphopenia and neutrophilia at admission with severity of disease.
Human | Jin J-M et al., Front. Public Health, 29 April 2020 | https://doi.org/10.3389/fpubh.2020.00152 | | | | | | | Gender differences
Ex vivo, human lung tissue | Chu H, et al., Clin Infect Dis. 2020;71(6):1400-1409. | Increased IL-6 | | | | | Impaired IFN I, II, III signalling |
Mouse | Channappanavar et al., Cell Host Microbe 19 (2) (2016) 181–193, | | | | | | Reduced IFN I response | SARS-COV

Taxonomic applicability:
Hyperinflammation is observed in all age groups with high rates of infection and mortality observed in aged population. In children, although the rate of infection is low, hyperinflammatory syndrome is observed leading to long term disabilities. However, mortality rate in young children and adults below 40 years of age is less pronounced. Data in other developmental stages is lacking.
Prevalence of hyperinflammation is same in men and women; however, studies have found that men develop more severe symptoms than women.

References:
1. Caricchio R, et al., Ann Rheum Dis doi:10.1136/ annrheumdis-2020-218323
2. Channappanavar et al., Cell Host Microbe 19 (2) (2016) 181–193,
3. Chen G ei al., J Clin Invest. 2020;130(5):2620-2629
4. Cheng L et al.,Journal of Clinical Laboratory Analysis Volume34, Issue10, October 2020 e23618, https://doi.org/10.1002/jcla.23618
5. Chu H, et al., Clin Infect Dis. 2020;71(6):1400-1409.
6. Del Valle DM et al., Medrxiv : the Preprint Server for Health Sciences. 2020 May.
7. J Clin. Invest. 2020;130(5):2620-2629. https://doi.org/10.1172/JCI137244
8. Jin J-M et al., Front. Public Health, 29 April 2020 | https://doi.org/10.3389/fpubh.2020.00152
9. Hadjadj et al., Science doi: 10.1126/science.abc6027
10. Henry B et al., Acta Biomed. 2020;91(3):e2020008. doi:10.23750/abm.v91i3.10217
11. Lazear H.M et al., Immunity. 2019;50:907–923.
12. Manson JJ et al., The Lancet Rheumatology Volume 2, Issue 10, October 2020, Pages e594-e602
13. Mojtabavi, H., et al., Eur Cytokine Netw 31, 44–49 (2020). https://doi.org/10.1684/ecn.2020.0448
14. Zhang B, Zhou X, Qiu Y, et al. Clinical characteristics of 82 death cases with COVID‐19. medRxiv. 2020.